NIPSNAP3A (Homo sapiens): relations recorded in Comparative Toxicogenomics Database

NIPSNAP3A is affected by 2,3,7,8-tetrachlorodibenzodioxine [PMID 17101203]; N(alpha)-methyl-L-tryptophan [PMID 31054353]; aflatoxin B1 [PMID 22100608, 27153756]; aristolochic acid A [PMID 33212167]; azoxystrobin [PMID 33512557]; cadmium dichloride [PMID 24527689]; cisplatin [PMID 27594783]; cobalt dichloride [PMID 19320972]; copper(II) sulfate [PMID 19549813]; dicrotophos [PMID 28302478]; hydrogen peroxide [PMID 20044591]; ivermectin [PMID 32959892]; methylmercury chloride [PMID 23179753, 23458150, 27188386, 28001369]; methylparaben [PMID 31745603]; paracetamol [PMID 29067470]; perfluorooctanoic acid [PMID 26879310]; phenobarbital [PMID 19159669]; quercetin [PMID 21632981]; rotenone [PMID 33512557]; sulforaphane [PMID 31838189]; urethane [PMID 28818685]; valproic acid [PMID 29154799].